# small nucleolar RNA SNORD98
KEGG ortholog K27119
Symbol: SNORD98

Genes in model organisms:
  Homo sapiens (human): SNORD98
  Mus musculus (house mouse): Snord98
  Rattus norvegicus (rat): Snord98
